Pathway: LPS lipid A biosynthesis
Organism: Tropheryma whipplei (strain Twist) (Whipple's bacillus)

Class: Bacterial outer membrane biogenesis

Member: Bifunctional protein GlmU, gene glmU (TWT_188), UniProt Q83GR0, EC 2.7.7.23, 2.3.1.157
  alpha-D-glucosamine 1-phosphate + acetyl-CoA = N-acetyl-alpha-D-glucosamine 1-phosphate + CoA + H(+) [RHEA:13725]
  N-acetyl-alpha-D-glucosamine 1-phosphate + UTP + H(+) = UDP-N-acetyl-alpha-D-glucosamine + diphosphate [RHEA:13509]
  Cofactors: Mg(2+)
  Location: Cytoplasm
  Evidence for the pathway: by sequence model
